Pathway: heparan sulfate biosynthesis
Organism: Bos taurus (Bovine)

Class: Glycan metabolism

Member: Dermatan-sulfate epimerase, gene DSE, UniProt P0C2H4, EC 5.1.3.19
  chondroitin 4'-sulfate = dermatan 4'-sulfate [RHEA:21084] PMID:16505484
  Cofactors: Mn(2+)
  Location: Endoplasmic reticulum membrane; Multi-pass membrane protein. Golgi apparatus membrane; Multi-pass membrane protein. Cytoplasmic vesicle membrane; Multi-pass membrane protein. Microsome membrane; Multi-pass membrane protein
  Evidence for the pathway: curator inference (PMID:16505484)
Member: D-glucuronyl C5-epimerase, gene GLCE, UniProt O18756, EC 5.1.3.17
  [heparosan-N-sulfate](n) = [heparan-N-sulfate](n) [RHEA:20197] PMID:10727403
  Location: Golgi apparatus membrane; Single-pass type II membrane protein
  Evidence for the pathway: curator inference (PMID:10727403)
Member: Bifunctional heparan sulfate N-deacetylase/N-sulfotransferase 2, gene NDST2, UniProt O97583, EC 3.5.1.-, 2.8.2.8
  alpha-D-glucosaminyl-[heparan sulfate](n) + 3'-phosphoadenylyl sulfate => N-sulfo-alpha-D-glucosaminyl-[heparan sulfate](n) + adenosine 3',5'-bisphosphate + 2 H(+) [RHEA:21980] PMID:9712870
  N-acetyl-alpha-D-glucosaminyl-[heparan sulfate](n) + H2O => alpha-D-glucosaminyl-[heparan sulfate](n) + acetate [RHEA:70587] PMID:9712870
  Location: Golgi apparatus membrane; Single-pass type II membrane protein
  Function: Essential bifunctional enzyme that catalyzes both the N-deacetylation and the N-sulfation of glucosamine (GlcNAc) of the glycosaminoglycan in heparan sulfate (PubMed:9712870). Modifies the GlcNAc-GlcA disaccharide repeating sugar backbone to make N-sulfated heparosan, a prerequisite substrate for later modifications in heparin biosynthesis (By similarity). Plays a role in determining the extent and pattern of sulfation of heparan sulfate (By similarity). Required for the exosomal release of SDCBP, CD63 and syndecan (By similarity). Essential for the biosynthesis of sulfated heparin in mast cells, thereby enabling proper secretory granule formation and storage of mast-cell proteases (By similarity).
Member: Xylosyltransferase 2, gene XYLT2, UniProt Q5QQ49, EC 2.4.2.26
  L-seryl-[protein] + UDP-alpha-D-xylose = 3-O-(beta-D-xylosyl)-L-seryl-[protein] + UDP + H(+) [RHEA:50192]
  Cofactors: Mg(2+), Mn(2+)
  Location: Golgi apparatus membrane; Single-pass type II membrane protein. Secreted
  Evidence for the pathway: by similarity
